Suppressor of cytokine signaling 1 (SOCS1, UniProt O15524)

Organism: Homo sapiens

Regulation:
Suppressor of cytokine signaling 1 inhibits (-) Tyrosine-protein kinase JAK2

Function:
SOCS family proteins form part of a classical negative feedback system that regulates cytokine signal transduction. SOCS1 is involved in negative regulation of cytokines that signal through the JAK/STAT3 pathway. Through binding to JAKs, inhibits their kinase activity. In vitro, also suppresses Tec protein-tyrosine activity. Appears to be a major regulator of signaling by interleukin 6 (IL6) and leukemia inhibitory factor (LIF). Regulates interferon-gamma mediated sensory neuron survival (By similarity). Probable substrate recognition component of an ECS (Elongin BC-CUL2/5-SOCS-box protein) E3 ubiquitin ligase complex which mediates the ubiquitination and subsequent proteasomal degradation of target proteins. Seems to recognize JAK2. SOCS1 appears to be a negative regulator in IGF1R signaling pathway.